Pathway: D-ribose degradation
Organism: Streptomyces griseus subsp. griseus (strain JCM 4626 / CBS 651.72 / NBRC 13350 / KCC S-0626 / ISP 5235)

Class: Carbohydrate metabolism

Sub-pathway: D-ribose 5-phosphate from beta-D-ribopyranose
Step 1 of 2: D-ribose pyranase 1, gene rbsD1 (SGR_146), UniProt B1VNF2, EC 5.4.99.62
  beta-D-ribopyranose = beta-D-ribofuranose [RHEA:25432]
  Location: Cytoplasm
  Evidence for the pathway: by sequence model
Step 1 of 2: D-ribose pyranase 2, gene rbsD2 (SGR_1093), UniProt B1VU78, EC 5.4.99.62
  beta-D-ribopyranose = beta-D-ribofuranose [RHEA:25432]
  Location: Cytoplasm
  Evidence for the pathway: by sequence model
